7,8-Dihydro-7,8-dihydroxykynurenate (cpd00917) in ModelSEED biochemistry

formula C10H8NO5, charge -1, mass 221.0; SMILES O=C([O-])c1cc(=O)c2c([nH]1)C(O)C(O)C=C2; InChIKey LLAWHKBFIBTIBH-UHFFFAOYSA-M

Synonyms: 4,7,8-trihydroxy-7,8-dihydroquinoline-2-carboxylate; 7,8-dihydro-7,8-dihydroxykynurenate anion; 7,8-dihydro-7,8-dihydroxykynurenate(1-)

KEGG C01249; MetaCyc CPD-274; ChEBI 58015

Formed in:
- NADH + O2 + H+ + Kynurenate => NAD + 7,8-Dihydro-7,8-dihydroxykynurenate (rxn02463, EC 1.14.99.2)
- NADPH + O2 + H+ + Kynurenate => NADP + 7,8-Dihydro-7,8-dihydroxykynurenate (rxn02464, EC 1.14.99.2)
- O2 + Kynurenate + AH2 <=> 7,8-Dihydro-7,8-dihydroxykynurenate + A (rxn06380, EC 1.14.99.2)
- O2 + Kynurenate + Donor-H2 <=> 7,8-Dihydro-7,8-dihydroxykynurenate + Acceptor (rxn19996, EC 1.14.99.2)
- O2 + 2 H+ + Kynurenate + Donor-H2 <=> 7,8-Dihydro-7,8-dihydroxykynurenate + Sulfur-Acceptors (rxn48722)
Consumed in:
- NAD + 7,8-Dihydro-7,8-dihydroxykynurenate => NADH + H+ + 7,8-Dihydroxykynurenate (rxn02328, EC 1.3.1.18)